Data-Independent-Acquisition-Based Proteomic Approach towards Understanding the Acclimation Strategy of Oleaginous Microalga Microchloropsis gaditana CCMP526 in Hypersaline Conditions
Data-Independent-Acquisition-Based Proteomic Approach towards Understanding the Acclimation Strategy of Oleaginous Microalga Microchloropsis gaditana CCMP526 in Hypersaline Conditions. Anbarasu Karthikaichamy, et al. ACS Omega. 2021 Aug 31;6(34):22151-22164. PMC8412934, F6

Key metabolic events in salinity-stressed M. gaditana. The regulation of proteins involved in various biosynthetic processes is indicated by green (upregulation) and red arrows (downregulation). LD: lipid droplet, N: nucleus, Mt: mitochondria, Ch: chloroplast, SOD: superoxide dismutase, CAT: catalase, GPDH: glycerol-6-phosphate dehydrogenase, DHAP: dihydroxy acetone phosphate, G3P: glycerol-3-phosphate, TAG: triacylglycerol, LACS: long-chain acyl-CoA synthetase, MDGS: monogalactosyldiacylglycerol synthase, DGAT: diacylglycerol acyltransferase, PPP: pentose phosphate pathway, and LHC: light-harvesting complex.
